SAM regulon
Staphylococcus carnosus subsp. carnosus TM300, RegPrecise 3

Biological process: Methionine biosynthesis
Effector: S-adenosylmethionine
Regulator family: RF00162
Regulog: SAM - Staphylococcaceae
Regulator type: RNA regulatory element
Size: 14 genes in 8 operons
Method: comparative genomics reconstruction; positions are relative to the first gene's start codon

Regulated operons:
Operon metN3-metP3-metQ3
  Element: ACTCTTATCCAGAGA... at -226 (score 73.1)
  metN3 (Sca_2191): Methionine ABC transporter ATP-binding protein
  metP3 (Sca_2190): Methionine ABC transporter permease protein
  metQ3 (Sca_2189): Methionine ABC transporter substrate-binding protein
Operon metQ2-SSP0249
  Element: TCTTATCCAGAGCGG... at -209 (score 81.9)
  metQ2 (Sca_0342): Methionine ABC transporter substrate-binding protein
  SSP0249 (Sca_0343): Putative dehydrogenase
Operon mtnE
  Element: ACTTATCAAGAGAAG... at -208 (score 73.9)
  mtnE (Sca_0010): N-succinyldiaminopimelate aminotransferase (EC 2.6.1.17)
Operon cysD-metA
  Element: ACTTATCCAGAATGG... at -159 (score 83.1)
  cysD (Sca_1003): O-acetylhomoserine (thiol)-lyase (EC 2.5.1.49)
  metA (Sca_1004): Homoserine O-succinyltransferase (EC 2.3.1.46)
Operon Sca_0068
  Element: TCTTATTAAGAGTGA... at -488 (score 76.1)
  Sca_0068: Putative lipoprotein
Operon metT
  Element: TTGCTTATCAAGAGA... at -82 (score 71.7)
  metT (Sca_1822): Methionine transporter MetT
Operon metN-metP-metQ
  Element: TCTTATCAAGAGAGG... at -203 (score 89.5)
  metN (Sca_0455): Methionine ABC transporter ATP-binding protein
  metP (Sca_0456): Methionine ABC transporter permease protein
  metQ (Sca_0457): Methionine ABC transporter substrate-binding protein
Operon metK
  Element: TCTCTTATCCTGAGT... at -225 (score 70.6)
  metK (Sca_1389): S-adenosylmethionine synthetase (EC 2.5.1.6)
